Curated chemical-gene interactions, Comparative Toxicogenomics Database
Organism: Bos taurus

Interactions in context:
- Cesium binds to and promotes the reaction [[PROC protein results in increased metabolism of the compound] which results in increased abundance of 7-hydroxy-3-methylcoumarin] (PMID 3793723)
- [PROC protein results in increased metabolism of the compound] which results in increased abundance of 7-hydroxy-3-methylcoumarin (PMID 3793723)
- Sodium binds to and promotes the reaction [[PROC protein results in increased metabolism of the compound] which results in increased abundance of 7-hydroxy-3-methylcoumarin] (PMID 3793723)

Compound: 4-methylumbelliferylguanidinobenzoate (MeSH C017532)
